One carbon pool by folate (pathway)

ModelSEED model template for mycobacteria. Each reaction is followed by the functional roles that bring it into a model.

NAD + Tetrahydrofolate <=> NADH + H+ + Dihydrofolate (rxn00684; conditional)
NAD + Dihydrofolate <=> NADH + H+ + Folate (rxn01601; conditional)
2 NADPH + 2 H+ + Folate <=> 2 NADP + Tetrahydrofolate (rxn12649; conditional)
NADP + Tetrahydrofolate <=> NADPH + H+ + Dihydrofolate (rxn00686; conditional)
  requires: FolM Alternative dihydrofolate reductase 1 OR Dihydrofolate reductase (EC 1.5.1.3) OR Alternative dihydrofolate reductase 2
NADP + Dihydrofolate <=> NADPH + H+ + Folate (rxn01602; conditional)
  requires: FolM Alternative dihydrofolate reductase 1 OR Dihydrofolate reductase (EC 1.5.1.3) OR Alternative dihydrofolate reductase 2
2 NAD + Tetrahydrofolate <=> 2 NADH + 2 H+ + Folate (rxn14120; conditional)
H2O + NADP + 10-Formyltetrahydrofolate <=> NADPH + CO2 + H+ + Tetrahydrofolate (rxn00688; conditional)
  requires: formyltetrahydrofolate dehydrogenase (EC 1.5.1.6)
ATP + Formate + Tetrahydrofolate <=> ADP + Phosphate + 10-Formyltetrahydrofolate (rxn00690; conditional)
  requires: Formate--tetrahydrofolate ligase (EC 6.3.4.3)
10-Formyltetrahydrofolate + L-Methionyl-tRNA <=> H+ + Tetrahydrofolate + N-Formylmethionyl-tRNA (rxn06538; conditional)
Tetrahydrofolate + Trimethylsulfonium <=> H+ + 5-Methyltetrahydrofolate + Methyl sulfide (rxn01875; conditional)
NADP + 5-Methyltetrahydrofolate <=> NADPH + H+ + 5-10-Methylenetetrahydrofolate (rxn00910; conditional)
  requires: 5,10-methylenetetrahydrofolate reductase (EC 1.5.1.20)
NAD + 5-10-Methylenetetrahydrofolate <=> NADH + 5-10-Methenyltetrahydrofolate (rxn00906; conditional)
H2O + 5-10-Methenyltetrahydrofolate <=> H+ + 10-Formyltetrahydrofolate (rxn01211; conditional)
  requires: Formate--tetrahydrofolate ligase (EC 6.3.4.3) OR (Methylenetetrahydrofolate dehydrogenase (NADP+) (EC 1.5.1.5) AND Methenyltetrahydrofolate cyclohydrolase (EC 3.5.4.9))
NADP + 5-10-Methylenetetrahydrofolate <=> NADPH + 5-10-Methenyltetrahydrofolate (rxn00907; conditional)
  requires: Methylenetetrahydrofolate dehydrogenase (NADP+) (EC 1.5.1.5) AND Methenyltetrahydrofolate cyclohydrolase (EC 3.5.4.9)
H2O + 5-10-Methenyltetrahydrofolate <=> H+ + 5-Formyltetrahydrofolate (rxn01652; conditional)
ATP + 5-Formyltetrahydrofolate => ADP + Phosphate + 5-10-Methenyltetrahydrofolate (rxn01653; conditional)
  requires: 5-formyltetrahydrofolate cyclo-ligase (EC 6.3.3.2)
NH3 + 5-10-Methenyltetrahydrofolate => 2 H+ + 5-Formiminotetrahydrofolate (rxn01654; conditional)
  requires: Formiminotetrahydrofolate cyclodeaminase (EC 4.3.1.4) OR formimidoyltetrahydrofolate cyclodeaminase (EC 4.3.1.4)
L-Glutamate + 5-Formiminotetrahydrofolate <=> Tetrahydrofolate + N-Formimino-L-glutamate (rxn01641; conditional)
  requires: Glutamate formiminotransferase (EC 2.1.2.5)
2 H+ + Tetrahydrofolate + N-Formyl-GAR <=> H2O + 5-10-Methenyltetrahydrofolate + GAR (rxn03005; conditional)
  requires: phosphoribosylglycinamide formyltransferase (EC 2.1.2.2)
H2O + D-Alanine + 5-10-Methylenetetrahydrofolate <=> Tetrahydrofolate + 2-Methylserine (rxn00911; conditional)
L-Glutamate + 5-Formyltetrahydrofolate <=> H+ + Tetrahydrofolate + N-Formyl-L-glutamate (rxn02283; conditional)
NAD + 5-Methyltetrahydrofolate <=> NADH + H+ + 5-10-Methylenetetrahydrofolate (rxn04954; conditional)
  requires: 5,10-methylenetetrahydrofolate reductase (EC 1.5.1.20)